Reaction: NADH (MNXM10) + menadione (MNXM2397) = 2-Methyl-hydronaphthoquinone (MNXM165967) + NAD(+) (MNXM8)
Not balanced or not checked.
Compounds:
- NADH (MNXM10; chebi:57945), C21H27N7O14P2, charge -2, SMILES NC(=O)C1=CN([C@@H]2O[C@H](COP(=O)([O-])OP(=O)([O-])OC[C@H]3O[C@@H](N4C=NC5=C4N=CN=C5N)[C@H](O)[C@@H]3O)[C@@H](O)[C@H]2O)C=CC1
- menadione (MNXM2397; chebi:28869), C11H8O2, charge 0, SMILES CC1=CC(=O)C2=CC=CC=C2C1=O
- 2-Methyl-hydronaphthoquinone (MNXM165967; sabiorkM:26246)
- NAD(+) (MNXM8; chebi:57540), C21H26N7O14P2, charge -1, SMILES NC(=O)C1=CC=C[N+]([C@@H]2O[C@H](COP(=O)([O-])OP(=O)([O-])OC[C@H]3O[C@@H](N4C=NC5=C4N=CN=C5N)[C@H](O)[C@@H]3O)[C@@H](O)[C@H]2O)=C1

The same reaction in each source database:
- SABIO-RK: NADH + H+ + Menadione = NAD+ + 2-Methyl-hydronaphthoquinone

Names: NADH peroxidase
EC numbers: 1.11.1.1 (NADH peroxidase)
Source identifiers: SABIO-RK 11188
MetaNetX MNXR130299
